Reaction: sphing-4-enine 1-phosphate + H(+) + ADP = sphing-4-enine + ATP
Mass and charge balanced.
Compounds:
- sphing-4-enine 1-phosphate (MNXM1104091; chebi:60119), C18H37NO5P, charge -1, SMILES CCCCCCCCCCCCC/C=C/[C@@H](O)[C@@H]([NH3+])COP(=O)([O-])[O-]
- H(+) (MNXM1; mnx:PROTON), H, charge 1, SMILES [H+]
- ADP (MNXM40333; chebi:456216), C10H12N5O10P2, charge -3, SMILES NC1=NC=NC2=C1N=CN2[C@@H]1O[C@H](COP(=O)([O-])OP(=O)([O-])[O-])[C@@H](O)[C@H]1O
- sphing-4-enine (MNXM1364421; chebi:57756), C18H38NO2, charge 1, SMILES CCCCCCCCCCCCC/C=C/[C@@H](O)[C@@H]([NH3+])CO
- ATP (MNXM3; chebi:30616), C10H12N5O13P3, charge -4, SMILES NC1=NC=NC2=C1N=CN2[C@@H]1O[C@H](COP(=O)([O-])OP(=O)([O-])OP(=O)([O-])[O-])[C@@H](O)[C@H]1O

The same reaction in each source database:
- KEGG: Sphingosine + ATP <=> Sphingosine 1-phosphate + ADP
- MetaCyc: sphingosine + ATP => H+ + sphingosine 1-phosphate + ADP
- Rhea: sphing-4-enine + ATP = sphing-4-enine 1-phosphate + ADP + H(+)
- ModelSEED: ATP + Sphingoid = ADP + H+ + Sphingosine 1-phosphate
- VMH: ATP + sphingosine(1+) => h + ADP + sphingosine 1-phosphate(1-)

Names: ATP:sphingosine 1-phosphotransferase; sphingosine kinase; ATP:sphingosine 1-phosphotransferase;; R01926; rxn678_r
EC numbers: 2.7.1.91 (sphingosine kinase)
Source identifiers: KEGG R01926, MetaCyc RXN3DJ-11417, Rhea 35847, ModelSEED rxn01411, ModelSEED rxn33264, VMH SPHK21c, VMH SPHK21n
MetaNetX MNXR195578
